Type: synthetic organic

Targets:
1. OX1 receptor [HCRTR1] (agonist; pEC50 4.8; human; PMID 37001988)
2. OX2 receptor [HCRTR2] (agonist; pEC50 7.0; human; PMID 37001988)
3. OX2 receptor [HCRTR2] (agonist; pEC50 7.4; human; PMID 37001988)
4. OX2 receptor [HCRTR2] (agonist; pKd 7.0; human; PMID 37001988)
5. OX2 receptor [HCRTR2] (agonist, selective; pEC50 7.7; human; PMID 37001988)

Ligand: firazorexton